# Shigella OspI to TNF-NFKB signaling pathway
KEGG network element N00944, Homo sapiens
Type: Pathogen

[Definition]
OspI -| UBC13 -> TRAF2

[Steps]
(1) OspI (ospI) inhibits UBC13 (UBE2NL, UBE2N).
(2) UBC13 activates TRAF2.

[Perturbants]
  K23827 (OspI)  ospI; glutamine deamidase

[Genes]
  UBE2NL; ubiquitin conjugating enzyme E2 N like (gene/pseudogene) (GeneID 389898)
  UBE2N; ubiquitin conjugating enzyme E2 N (GeneID 7334)
  TRAF2; TNF receptor associated factor 2 (GeneID 7186)

[Network maps]
  TNF signaling (nt06516)
  Shigella (nt06182)

[Pathways]
  Shigellosis (hsa05131)

[Diseases]
  Shigellosis (H00299)

[References]
  de Jong MF et al. Shigella flexneri suppresses NF-kappaB activation by inhibiting linear ubiquitin chain ligation. Nat Microbiol 1:16084 (2016) doi:10.1038/nmicrobiol.2016.84
